A KEGG ortholog group

[Pathways]
  MAPK signaling pathway - yeast (map04011)

Name of this ortholog: mating pheromone-induced death protein 2
KEGG ortholog K11245
Symbol: MID2, MTL1

[Genes in model organisms]
  Saccharomyces cerevisiae (budding yeast): MTL1, MID2

[References]
  Ketela T et al. Saccharomyces cerevisiae mid2p is a potential cell wall stress sensor and upstream activator of the PKC1-MPK1 cell integrity pathway. J Bacteriol 181:3330-40 (1999) doi:10.1128/JB.181.11.3330-3340.1999
  Philip B and Levin DE. Wsc1 and Mid2 are cell surface sensors for cell wall integrity signaling that act through Rom2, a guanine nucleotide exchange factor for Rho1. Mol Cell Biol 21:271-80 (2001) doi:10.1128/MCB.21.1.271-280.2001
  Vilella F et al. Pkc1 and the upstream elements of the cell integrity pathway in Saccharomyces cerevisiae, Rom2 and Mtl1, are required for cellular responses to oxidative stress. J Biol Chem 280:9149-59 (2005) doi:10.1074/jbc.M411062200
